N-acetylneuraminate degradation in Rhizobium meliloti (strain 1021) (Ensifer meliloti) (Sinorhizobium meliloti)

Class: Amino-sugar metabolism

Sub-pathway: D-fructose 6-phosphate from N-acetylneuraminate
Step 1 of 5: N-acetylneuraminate lyase, gene nanA (RB0289), UniProt Q92WP0, EC 4.1.3.3
  aceneuramate = aldehydo-N-acetyl-D-mannosamine + pyruvate [RHEA:23296]
  Location: Cytoplasm
  Evidence for the pathway: by sequence model
